Regulon: NagC regulon
Species: Vibrio fischeri ES114
Database: RegPrecise 3
Biological process: N-acetylglucosamine utilization
Effector: N-acetylglucosamine-6-phosphate
Regulator family: ROK
Regulator locus tag: VF_0806
Regulog: NagC - Vibrionales
Regulator type: Transcription factor
Regulation mode: repressor (activator)
Size: 25 genes in 20 operons
Method: comparative genomics reconstruction; positions are relative to the first gene's start codon

Regulated operons:
- VF_2510. Site: TATATTTTTCAATAAAATAAATT at -128 (score 4.7). Genes: VF_2510: Putative BglB-family transcriptional antiterminator.
- tfoX1. Site: CTTGTTTCGTTACATGAATTAAT at -136 (score 4.6). Genes: tfoX1 (VF_0896): DNA transformation protein TfoX1 (Sxy).
- gltA. Site: CTTTTTTTTCATTAAAAATATAA at -132 (score 5.2). Genes: gltA (VF_0818): Citrate synthase (si) (EC 2.3.3.1).
- ompC. Sites: GTTATTTTGTGATGTAAACCAAG at -283 (score 4.8); TTAATTTTGTGAAGCGAATTAAT at -143 (score 4.8). Genes: ompC (VF_1795): Predicted OmpC-like chitoporin.
- chiS. Site: CTTGATTTTTAACATGAATTAAG at -131 (score 5). Genes: chiS (VF_2138): Chitin catabolic cascade sensor histidine kinase ChiS.
- nagE2. Site: GTTAATTTACGCCTCGAATTAAT at -159 (score 4.8). Genes: nagE2 (VF_A0438): PTS system, N-acetylglucosamine-specific IIA component (EC 2.7.1.69) / PTS system, N-acetylglucosamine-specific IIB component (EC 2.7.1.69) / PTS system, N-acetylglucosamine-specific IIC component (EC 2.7.1.69).
- nagE2. Site: TTTAATTTGCGGGGCGAAATTAA at -128 (score 4.5). Genes: nagE2 (VF_0808): PTS system, N-acetylglucosamine-specific IIA component (EC 2.7.1.69) / PTS system, N-acetylglucosamine-specific IIB component (EC 2.7.1.69) / PTS system, N-acetylglucosamine-specific IIC component (EC 2.7.1.69).
- hex. Sites: AATAATTTATACCGCAAAATATA at -123 (score 5); TGTAATTCCAGATTCGAAATTAA at -33 (score 4). Genes: hex (VF_A1010): Beta-hexosaminidase (EC 3.2.1.52).
- ptsG. Site: CTATTTTTGTTGCTAAAAATAAC at -318 (score 5). Genes: ptsG (VF_1732): PTS system, glucose-specific IIB component (EC 2.7.1.69) / PTS system, glucose-specific IIC component (EC 2.7.1.69).
- pyrG-eno. Site: ATTGATTTGGAGCAAAAAATAAA at -136 (score 4.6). Genes: pyrG (VF_2076): CTP synthase (EC 6.3.4.2); eno (VF_2075): Enolase (EC 4.2.1.11).
- mcp. Site: TTTTATTTAAGATTTAATTCAAA at -273 (score 4.3). Genes: mcp (VF_2161): N-acetylglucosamine regulated methyl-accepting chemotaxis protein.
- cbp. Site: TTTATTTCTTTATTTACAATAAG at -210 (score 4.9). Genes: cbp (VF_A0143): Chitin binding protein.
- tfoX. Site: GTTAATTTTTACGTTAAAATAAC at -104 (score 5). Genes: tfoX (VF_1573): DNA transformation protein TfoX.
- chi. Site: CTTAATTTCGTTTTTAAATTATC at -39 (score 4.4). Genes: chi (VF_1390): Chitinase (EC 3.2.1.14).
- ptsH-ptsI-crr. Site: TTTATTTTTAGGTGTAAAATAAT at -218 (score 5.5). Genes: ptsH (VF_1894): Phosphocarrier protein of PTS system; ptsI (VF_1895): Phosphoenolpyruvate-protein phosphotransferase of PTS system (EC 2.7.3.9); crr (VF_1897): PTS system, glucose-specific IIA component (EC 2.7.1.69).
- chiP. Site: TATTTTTTTTATTGGAAATTAAG at -237 (score 5.2). Genes: chiP (VF_1889): Outer membrane chitoporin.
- chiA. Sites: CTAAATTCAAAGCACAAATAAAC at -233 (score 4.6); CTATTTTTATAAAGCAATAAAAA at -208 (score 4.6). Genes: chiA (VF_1598): Chitinase (EC 3.2.1.14).
- pgk-fbaA. Sites: GTAAATTTGTGATGAAAAGATAA at -154 (score 4.3); ATGAATTTTTATCTTGAAAAAAG at -126 (score 4.5). Genes: pgk (VF_0442): Phosphoglycerate kinase (EC 2.7.2.3); fbaA (VF_0443): Fructose-bisphosphate aldolase class II (EC 4.1.2.13).
- nagB. Site: CTTATTTTATAATGCGAATTAAT at -65 (score 5.4). Genes: nagB (VF_2357): Glucosamine-6-phosphate deaminase (EC 3.5.99.6).
- nagA-nagC. Site: TTTTTTTCGTACTCTAAATTATA at -40 (score 4.7). Genes: nagA (VF_0807): N-acetylglucosamine-6-phosphate deacetylase (EC 3.5.1.25); nagC (VF_0806): N-acetylglucosamine-6P-responsive transcriptional repressor NagC, ROK family.
